Vmn1r82 (MGI:MGI:2159656)
GO-CAM causal activity model. Organism: Mus musculus.

Annotated activities:
- Vmn1r82 acts causally upstream of or within response to pheromone [sequence similarity: PMID 11802169]
- Vmn1r82 has pheromone binding [sequence similarity: PMID 11802169]
- Vmn1r82 has pheromone receptor activity [sequence similarity: PMID 11802169]
Other statements:
- Vmn1r82 (located in plasma membrane) [sequence similarity: PMID 11802169]